Amine and polyamine biosynthesis in Erythroxylum novogranatense (Peruvian coca) (Erythroxylum coca var. novogranatense)

Class: Amine and polyamine biosynthesis

Member: Spermidine N-methyltransferase, gene SMT, UniProt A0AAV8TXX1, EC 2.5.1.-
  Function: Transferase involved in early steps of the biosynthesis of tropane (e.g. cocaine) alkaloids natural products, acting as toxic repellents against herbivorous predators and exhibiting antispasmodic, stimulant, anticholinergic and psychoactive effects in medical use (By similarity). Catalyzes the conversion spermidine to N-methylspermidine (By similarity).
  Evidence for the pathway: by similarity
